MNXR121664: RXN-3201.c

Reaction: 3-Hydroxy-2-oxindole-3-acetyl-aspartic acid (MNXM10008) = N-(2-oxindole-3-acetyl)-L-aspartic acid (MNXM6756)
Not balanced or not checked.
Compounds:
- 3-Hydroxy-2-oxindole-3-acetyl-aspartic acid (MNXM10008; chebi:192275), C14H12N2O7, charge -2, SMILES O=C([O-])C[C@H](NC(=O)CC1(O)C(=O)NC2=C1C=CC=C2)C(=O)[O-]
- N-(2-oxindole-3-acetyl)-L-aspartic acid (MNXM6756; chebi:136722), C14H14N2O6, charge 0, SMILES O=C(O)C[C@H](NC(=O)CC1C(=O)NC2=C1C=CC=C2)C(=O)O

The same reaction in each source database:
- MetaCyc RXN-3201: (2-oxindol-3-yl)acetyl-L-aspartate => (3-hydroxy-2-oxindol-3-yl)acetyl-L-aspartate
- ModelSEED rxn23845 (RXN-3201.c): 2-oxindole-3-acetyl-asp = 3-hydroxy-2-indolone-3-acetyl-aspartic acid
